Compound: Epothilone B
KEGG compound C12154
Also called: Patupilone

[Properties]
Formula: C27H41NO6S
Exact mass: 507.2655
Mol weight: 507.68
Sequence: 0 Mao  1 Cys  2 Mtk  3 Mad  4 Mte  5 Mae  6 Mtk  7 Mtn  8 Isk 9 Man
Type: PKNRP
Organism: Polyangium cellulosum (Sorangium cellulosum)
Gene: 0 epoA [UP:Q9KJ00]; 1 epoB [UP:Q9KIZ9]; 2 epoC [UP:Q9KIZ8]; 3-6 epoD [UP:Q9KIZ7]; 7-8 epoE [UP:Q9KIZ6]; 9 epoF [UP:Q9KIZ5]

[Classification]
Lipids > PK  Polyketides > PK04 Macrolides and lactone polyketides
Lipids > PK  Polyketides > PK14 Non-ribosomal peptide/polyketide hybrids

[Cross-references]
CAS: 152044-54-7
PubChem: 14301
LIPIDMAPS: LMPK04000041
KNApSAcK: C00044747 C00045299
PDB-CCD: EPB[PDBj]
NIKKAJI: J1.358.973I
